lactose degradation II in Cricetulus griseus
Subsystem of iCHOv1_DG44, a genome-scale metabolic model of Cricetulus griseus. It holds 1 reaction.
The model file names no subsystems; reactions are grouped by the subsystem or pathway that their identifiers have in BiGG, VMH, KEGG or MetaCyc, so a group may be only a fragment of its pathway.

1. 3-Ketolactose galactohydrolase Galactose metabolism EC:3.2.1.23 (r0737)
   3-Ketolactose + H2O ⇌ 3-Keto-beta-D-galactose + D-Glucose  (extracellular space)
   MetaNetX MNXR105374